ATL3: innate immunity interactions
Curated in InnateDB. Organism: Homo sapiens.

RNF2 (RING1B) physically associates with ATL3 (physical association). anti bait coimmunoprecipitation, epithelial cell, prostate gland, PMID 24457600